Curated chemical-gene interactions, Comparative Toxicogenomics Database
Organism: Homo sapiens

The compound results in increased activity of protein:
- SP1, SP3 (PMID 11261509)

Interactions in context:
- mithramycin A inhibits the reaction [the compound results in increased activity of SP1 protein] (PMID 11261509)
- mithramycin A inhibits the reaction [the compound results in increased activity of SP3 protein] (PMID 11261509)

Effects on cell and tissue processes:
- [Zoledronic Acid affects regulation of cellular metabolic process] which results in decreased abundance of the compound, in Kidney Tubules, Proximal, Epithelial Cells, Cell Line (PMID 28871336)

Compound: homocysteic acid (MeSH C007956)
